Ttn
Mus musculus, iPTMnet

Note: the organism is that of the substrates

Substrates (phosphorylation sites) (1):
- Tcap (titin-cap): S157 (SIGNOR); PMID 9804419
